Pathway: tricarboxylic acid cycle
Organism: Vibrio atlanticus (strain LGP32) (Vibrio splendidus (strain Mel32))

Class: Carbohydrate metabolism

Sub-pathway: succinate from succinyl-CoA (ligase route)
Step 1 of 1: Succinate--CoA ligase [ADP-forming] subunit beta, gene sucC (VS_2241), UniProt B7VI35, EC 6.2.1.5
  succinyl-CoA + ADP + phosphate => succinate + ATP + CoA [RHEA:17661]
  succinyl-CoA + GDP + phosphate => GTP + succinate + CoA [RHEA:22120]
  Cofactors: Mg(2+)
  Function: Succinyl-CoA synthetase functions in the citric acid cycle (TCA), coupling the hydrolysis of succinyl-CoA to the synthesis of either ATP or GTP and thus represents the only step of substrate-level phosphorylation in the TCA. The beta subunit provides nucleotide specificity of the enzyme and binds the substrate succinate, while the binding sites for coenzyme A and phosphate are found in the alpha subunit.
  Evidence for the pathway: by sequence model
